Reaction: 1-Phenanthrol + CH3-R <=> 1-Methoxyphenanthrene + R
KEGG reaction R05657

Equation:
1-Phenanthrol + CH3-R <=> 1-Methoxyphenanthrene + R

Compounds:
* R (C05693)
* CH3-R (C05694)
* 1-Phenanthrol (C11432, C14H10O)
* 1-Methoxyphenanthrene (C11433, C15H12O)

Substrate-product pairs:
* 1-Phenanthrol / 1-Methoxyphenanthrene (RC00392)

Pathways:
* Polycyclic aromatic hydrocarbon degradation (map00624)
* Microbial metabolism in diverse environments (map01120)

Enzymes:
* (EC 2.1.1.-)
